Enzyme: PPP5C
Organism: Homo sapiens
Modification: phosphorylation
Protein name: Serine/threonine-protein phosphatase 5

Substrates and sites (the sources may list a subunit or partner of the modifying enzyme):
1. CDC37: Ser13 [SIGNOR; PMID 18922470]
2. CILK1: Thr157 [KEA, SIGNOR; PMID 16954377]
3. MAP3K5: Thr838 [SIGNOR; PMID 11689443]; Thr842 [SIGNOR; PMID 11689443]
4. MAPK8: Thr183 [KEA; PMID 12758252]; Tyr185 [KEA; PMID 12758252]
5. NR3C1: Ser211 [SIGNOR; PMID 19586900]
6. RAF1: Ser338 [KEA, NCI-PID, Reactome, SIGNOR; PMID 15664191, 16892053]